iLF82_1304: Glyoxylate Metabolism
Organism: Escherichia coli LF82
4 reactions and 4 genes.

- ATP + (R)-Glycerate => 3-Phospho-D-glycerate + ADP + H+ in the cytosol. Glycerate kinase (EC 2.7.1.31), encoded by glxK. Rhea 23518, 23519; KEGG R01514; MetaNetX MNXR100328.
- Glyoxylate + H+ + NADH => Glycolate + NAD+ in the cytosol. Glycolate dehydrogenase (NAD) (EC 1.1.1.79, 1.1.1.26, 1.1.1.29), encoded by ghrB or ghrA. Rhea 18231, 18230; KEGG R00717; MetaNetX MNXR100331.
- Glyoxylate + H+ + NADPH => Glycolate + NADP+ in the cytosol. Glycolate dehydrogenase (NADP) (EC 1.1.1.79), encoded by ghrA or ghrB. Rhea 10995, 10994; KEGG R00465; MetaNetX MNXR100332.
- 2 Glyoxylate + H+ => 2-Hydroxy-3-oxopropanoate + CO2 in the cytosol. Glyoxalate carboligase (EC 4.1.1.47), encoded by gcl. Rhea 10138, 10139; KEGG R00013; MetaNetX MNXR100303.